# hydrogen selenide:NADP+ oxidoreductase
KEGG reaction R03596

## Equation
Hydrogen selenide + 3 NADP+ + 3 H2O <=> Selenite + 3 NADPH + 5 H+

## Compounds
- H2O (C00001, H2O)
- NADPH (C00005, C21H30N7O17P3)
- NADP+ (C00006, C21H29N7O17P3)
- H+ (C00080, H)
- Hydrogen selenide (C01528, H2Se)
- Selenite (C05684, SeO3)

## Substrate-product pairs
- NADPH / NADP+ (RC00001)
- Hydrogen selenide / Selenite (RC02873)

## Pathways
- Selenocompound metabolism (map00450)

## Enzymes
- thioredoxin-disulfide reductase (NADPH) (EC 1.8.1.9)

## Orthologs
- thioredoxin reductase (NADPH) (trxB, TRR, K00384): human TXNRD2, TXNRD3, TXNRD1; budding yeast TRR1, TRR2; Arabidopsis NTRA, NTRC, NTRB; E. coli trxB
- thioredoxin reductase (NADPH) (TXNRD, K22182): human TXNRD2, TXNRD3, TXNRD1
